Curated chemical-gene interactions, Comparative Toxicogenomics Database
Organism: Rattus norvegicus

The compound results in decreased expression of protein:
- Ccn2, Timp1, Tnf (PMID 21349324)

Interactions in context:
- the compound results in increased secretion of and results in increased activity of MMP2 protein (PMID 21349324)
- the compound results in increased secretion of and results in increased activity of MMP9 protein (PMID 21349324)

Compound: (2S,4R)-methyl-1-acetyl-4-(N-(4-bromophenyl)sulfamoyloxy)pyrrolidine-2-carboxylate (MeSH C560356)
